MNXR203448: reaction in the MetaNetX namespace

Reaction: UDP + mogroside IVA + H(+) = UDP-alpha-D-glucose + mogroside IIIX
Mass and charge balanced.
Compounds:
- UDP (MNXM1102128; chebi:58223), C9H11N2O12P2, charge -3, SMILES O=C1C=CN([C@@H]2O[C@H](COP(=O)([O-])OP(=O)([O-])[O-])[C@@H](O)[C@H]2O)C(=O)N1
- mogroside IVA (MNXM1410709; chebi:229958), C54H92O24, charge 0, SMILES C[C@H](CC[C@@H](O[C@@H]1O[C@H](CO[C@@H]2O[C@H](CO)[C@@H](O)[C@H](O)[C@H]2O)[C@@H](O)[C@H](O)[C@H]1O)C(C)(C)O)[C@H]1CC[C@@]2(C)[C@@H]3CC=C4[C@@H](CC[C@H](O[C@@H]5O[C@H](CO[C@@H]6O[C@H](CO)[C@@H](O)[C@H](O)[C@H]6O)[C@@H](O)[C@H](O)[C@H]5O)C4(C)C)[C@]3(C)[C@H](O)C[C@]12C
- H(+) (MNXM1; mnx:PROTON), H, charge 1, SMILES [H+]
- UDP-alpha-D-glucose (MNXM1364019; chebi:58885), C15H22N2O17P2, charge -2, SMILES O=C1C=CN([C@@H]2O[C@H](COP(=O)([O-])OP(=O)([O-])O[C@H]3O[C@H](CO)[C@@H](O)[C@H](O)[C@H]3O)[C@@H](O)[C@H]2O)C(=O)N1
- mogroside IIIX (MNXM1410708; chebi:229952), C48H82O19, charge 0, SMILES C[C@H](CC[C@@H](O[C@@H]1O[C@H](CO[C@@H]2O[C@H](CO)[C@@H](O)[C@H](O)[C@H]2O)[C@@H](O)[C@H](O)[C@H]1O)C(C)(C)O)[C@H]1CC[C@@]2(C)[C@@H]3CC=C4[C@@H](CC[C@H](O[C@@H]5O[C@H](CO)[C@@H](O)[C@H](O)[C@H]5O)C4(C)C)[C@]3(C)[C@H](O)C[C@]12C

The same reaction in each source database:
- Rhea 81863: mogroside IIIX + UDP-alpha-D-glucose = mogroside IVA + UDP + H(+)
